Possible Homo sapiens genes, matched automatically to the figure's text: CD14, MMP1, TNFRSF1B, MMP10, VCAN, IL1A, TP53, TNF, FAS, LIPC, IFNG, NOS2, NOS3, IGF1, CSF1, PLAT, F3, IGF1R, AGT, TBXAS1, REN, VWF, FGF4, TIMP2

Caption: Green color represents pPROM specific functions, blue- genes associated with both sPTB and pPROM and yellow-functions specific for sPTB. Ovals- links projected from ‘Functions and diseases’ (Fx) and ‘Biomarkers’ (Bm) categories of IPA’s knowledge database. Lines correspond to functional (arrows) or physical interactions (lines) between proteins. An arrow indicates a regulatory vector. Solid lines imply direct relationships between proteins, dotted lines imply indirect interactions. Relationships include post-translational modifications, transcription regulation, proteolysis or co-expression. The blue lines indicate the NfkB area of influence. Different node shapes represent the following: complexes or unknown (an example is NfkB), cytokines and growth factors (as for CSF1), enzymes (NOS3), peptidases (MMP1), transcription regulators (TP53).
Paper: Pathway Analysis of Genetic Factors Associated with Spontaneous Preterm Birth and Pre-Labor Preterm Rupture of Membranes. Antonio Capece, et al. PLoS One. 2014;9(9):e108578. PMC4181300, F3
Pathway figure: Genetic Factors Associated with Spontaneous Preterm Birth and Pre-Labor Preterm Rupture of Membranes
